MNXR156334: N 2 methyl 3 5 dinitrophenyl 4 methyl 3 5 dinitroaniline exchange

Reaction: N 2 methyl 3 5 dinitrophenyl 4 methyl 3 5 dinitroaniline [side 1] = N 2 methyl 3 5 dinitrophenyl 4 methyl 3 5 dinitroaniline [side 2]
Mass and charge balanced. Transport between compartments.
Compounds:
- N 2 methyl 3 5 dinitrophenyl 4 methyl 3 5 dinitroaniline (MNXM1091709; biggM:2m35mdntha)

The same reaction in each source database:
- BiGG EX_2m35mdntha_e (N 2 methyl 3 5 dinitrophenyl 4 methyl 3 5 dinitroaniline exchange): N  2 methyl 3 5 dinitrophenyl  4 methyl 3 5 dinitroaniline [model boundary] = N  2 methyl 3 5 dinitrophenyl  4 methyl 3 5 dinitroaniline [extracellular]
